potassium octatitanate
Rattus norvegicus, Comparative Toxicogenomics Database, MeSH C021028

Potassium octatitanate results in increased expression of mRNA:
- Ccl2, Ccl4 (PMID 29774637)
- Calca (PMID 17365031)

Potassium octatitanate results in increased expression of protein:
- Calca (PMID 17365031)
- Ccl2 (PMID 29774637)

Interactions in context:
- [potassium octatitanate co-treated with Lipopolysaccharides] results in increased expression of IL1A mRNA (PMID 9400719)
- [potassium octatitanate co-treated with Lipopolysaccharides] results in increased expression of TNF mRNA (PMID 9400719)

Effects on cell and tissue processes:
- potassium octatitanate results in increased alkaline phosphatase activity, in Lung (PMID 29774637)
- potassium octatitanate results in increased alkaline phosphatase activity, in Lung, Pleural Cavity (PMID 29774637)
- potassium octatitanate results in increased detection of oxidative stress, in Lung (PMID 29774637)
- potassium octatitanate results in increased lactate dehydrogenase activity, in Lung (PMID 29774637)
- potassium octatitanate results in increased macrophage migration, in Lung (PMID 29774637)
